Curated chemical-gene interactions, Comparative Toxicogenomics Database
Organism: organism not stated

The compound affects the localization of protein:
- HMGCR, SLCO1B1 (PMID 22216116)

The compound results in decreased activity of protein:
- HMGCR (PMID 12044893)

Interactions in context:
- ABCC2 protein affects the transport of the compound (PMID 15901796)
- CYP3A4 protein results in increased metabolism of the compound (PMID 18440347)
- SLCO1B1 results in increased uptake of the compound (PMID 22216116)

Compound: Pravastatin (MeSH D017035)
